FOXD3 (Homo sapiens): relations recorded in Comparative Toxicogenomics Database
Gene-to-gene relations here were derived automatically, often by joining two papers through a shared chemical. They need not mean that one gene acts on the other.

FOXD3 has its expression controlled by BMP4 [PMID 34480604]; EGF [PMID 34480604]; FGF1 [PMID 34480604]; FGF2 [PMID 34480604]; FGF9 [PMID 34480604]; HGF [PMID 34480604]; INHBA [PMID 34480604]; NOG [PMID 27188386]; WNT3A [PMID 34480604].
FOXD3 is affected by 17beta-estradiol [PMID 31614463]; Arsenic [PMID 25304211]; CHIR 99021 [PMID 34480604]; L-ascorbic acid [PMID 34480604]; L-ascorbic acid 2-phosphate [PMID 34480604]; N(alpha)-methyl-L-tryptophan [PMID 31054353]; XAV939 [PMID 34480604]; aflatoxin B1 [PMID 27153756]; arotinoid acid [PMID 34480604]; arsenite(3-) [PMID 23974009]; belinostat [PMID 26272509, 27188386]; benzo[a]pyrene [PMID 17879257, 27901495]; cortisol [PMID 34480604]; crocidolite asbestos [PMID 17331233]; dorsomorphin [PMID 27188386]; entinostat [PMID 26272509, 27188386]; ethylparaben [PMID 37690743]; fonofos [PMID 22847954]; methylmercury chloride [PMID 28001369]; panobinostat [PMID 26272509, 27188386]; parathion [PMID 22847954]; terbufos [PMID 22847954]; trichostatin A [PMID 15901671, 24935251, 26272509, 27188386]; valproic acid [PMID 15901671, 19136453, 21427059, 23179753, 24383497, 24935251 and 4 more]; vorinostat [PMID 26272509, 27188386].